Pathway: glycogen biosynthesis
Organism: Streptococcus agalactiae serotype Ia (strain ATCC 27591 / A909 / CDC SS700)

Class: Glycan biosynthesis

Member: Glycogen synthase, gene glgA (SAK_0979), UniProt Q3K1K2, EC 2.4.1.21
  [(1->4)-alpha-D-glucosyl](n) + ADP-alpha-D-glucose = [(1->4)-alpha-D-glucosyl](n+1) + ADP + H(+) [RHEA:18189]
  Function: Synthesizes alpha-1,4-glucan chains using ADP-glucose.
  Evidence for the pathway: by sequence model
Member: 1,4-alpha-glucan branching enzyme GlgB, gene glgB (SAK_0976), UniProt Q3K1K5, EC 2.4.1.18
  Transfers a segment of a (1->4)-alpha-D-glucan chain to a primary hydroxy group in a similar glucan chain.
  Function: Catalyzes the formation of the alpha-1,6-glucosidic linkages in glycogen by scission of a 1,4-alpha-linked oligosaccharide from growing alpha-1,4-glucan chains and the subsequent attachment of the oligosaccharide to the alpha-1,6 position.
  Evidence for the pathway: by sequence model
Member: Glucose-1-phosphate adenylyltransferase, gene glgC (SAK_0977), UniProt Q3K1K4, EC 2.7.7.27
  alpha-D-glucose 1-phosphate + ATP + H(+) = ADP-alpha-D-glucose + diphosphate [RHEA:12120]
  Evidence for the pathway: by sequence model
